Level of organisation: Cellular
Upstream events: Activation, AhR
Downstream events: Increase, Inflammation
Sex: Female (high)

Name: Increase, Progesterone resistance
Key event 2444, AOP-Wiki

Part of:
- AhR activation leading to endometriosis (AOP 577, as key event)